NFKB pathway regulates the tumor microenvironment
NF-κB in inflammation and cancer. Hongmei Mao, et al. Cell Mol Immunol. 2025 Jun 25;22(8). PMC12310982, F5

The NF-κB pathway regulates the tumor microenvironment. The NF-κB signaling pathway is closely associated with the different constituents of the tumor microenvironment. NF-κB induces chemokine secretion across stromal, tumor, and immune cells while simultaneously enhancing cytokine transcription through its activation in these cellular compartments. These coordinated molecular events collectively facilitate tumor progression and metastasis

Text mining of the figure suggests these Homo sapiens genes: CXCL12, CXCL5, TNF
